Pathway: (R)-pantothenate biosynthesis
Organism: Nocardioides sp. (strain ATCC BAA-499 / JS614)

Class: Cofactor biosynthesis

Sub-pathway: (R)-pantoate from 3-methyl-2-oxobutanoate
Step 1 of 2: 3-methyl-2-oxobutanoate hydroxymethyltransferase, gene panB (Noca_2042), UniProt A1SIB6, EC 2.1.2.11
  (6R)-5,10-methylene-5,6,7,8-tetrahydrofolate + 3-methyl-2-oxobutanoate + H2O = 2-dehydropantoate + (6S)-5,6,7,8-tetrahydrofolate [RHEA:11824]
  Cofactors: Mg(2+)
  Location: Cytoplasm
  Evidence for the pathway: by sequence model

Sub-pathway: beta-alanine from L-aspartate
Step 1 of 1: Aspartate 1-decarboxylase, gene panD (Noca_0461), UniProt A1SDW8, EC 4.1.1.11
  L-aspartate + H(+) = beta-alanine + CO2 [RHEA:19497]
  Cofactors: pyruvate
  Location: Cytoplasm
  Evidence for the pathway: by sequence model

Sub-pathway: (R)-pantothenate from (R)-pantoate and beta-alanine
Step 1 of 1: Pantothenate synthetase, gene panC (Noca_0460), UniProt A1SDW7, EC 6.3.2.1
  (R)-pantoate + beta-alanine + ATP = (R)-pantothenate + AMP + diphosphate + H(+) [RHEA:10912]
  Location: Cytoplasm
  Evidence for the pathway: by sequence model
